heparan sulfate N-acetyl-alpha-D-glucosaminide (Homo sapiens): relations recorded in HumanCyc
The pairs below are inferred automatically from reactions and complexes. Any citations are for those, not for the pair itself.

heparan sulfate N-acetyl-alpha-D-glucosaminide is produced from acetyl-CoA(4-); heparan sulfate alpha-D-glucosaminide.